IPA pathways of ChIP-Seq-based NSRF target genes in ESC
ChIP-Seq Data Mining: Remarkable Differences in NRSF/REST Target Genes between Human ESC and ESC-Derived Neurons. Jun-ichi Satoh, et al. Bioinform Biol Insights. 2013;7:357-368. PMC3855043, Figure 5

IPA pathways of ChIP-Seq-based NSRF target genes in ESC. Entrez Gene IDs of 2,172 ChIP-Seq-based NRSF target genes in ESC were imported into the Core Analysis tool of IPA. It extracted statistically significant canonical pathways relevant to the set of imported genes. The third rank pathway termed “CREB signaling in neurons” (P = 3.64 × 10−7) in is shown. NRSF target genes are highlighted in red.

Candidate Homo sapiens genes, from OCR of the figure and alias matching: GRB2, TBP, ELK1
